corticotrophin-releasing hormone
Type: peptide

Targets:
1. CRF1 receptor [CRHR1] (agonist, full agonist; pKd 7.1-9.0; human; PMID 7692441, 9326293, 9851694, 11123370, 8612563, 7477349)
2. CRF2 receptor [Crhr2] (agonist, full agonist; pKi 7.8; mouse; PMID 8612563, 7477349)
3. CRF2 receptor [Crhr2] (agonist, full agonist; pKd 7.9; rat; PMID 8612563)
4. CRF2 receptor [CRHR2] (agonist, full agonist; pKd 6.5-7.4; human; PMID 11123370)
5. MC2 receptor [MC2R] (agonist, selective; human)